Molybdopterin biosynthesis in Methanococcoides burtonii (strain DSM 6242 / NBRC 107633 / OCM 468 / ACE-M)

Class: Cofactor biosynthesis

Member: Probable cyclic pyranopterin monophosphate synthase, gene moaC (Mbur_1878), UniProt Q12UW5, EC 4.6.1.17
  (8S)-3',8-cyclo-7,8-dihydroguanosine 5'-triphosphate = cyclic pyranopterin phosphate + diphosphate [RHEA:49580]
  Function: Catalyzes the conversion of (8S)-3',8-cyclo-7,8-dihydroguanosine 5'-triphosphate to cyclic pyranopterin monophosphate (cPMP).
  Evidence for the pathway: by sequence model
